Polypeptide chain elongation in Mycobacterium marinum (strain ATCC BAA-535 / M)

Class: Protein biosynthesis

Member: Elongation factor P, gene efp (MMAR_2181), UniProt B2HND2
  Location: Cytoplasm
  Function: Involved in peptide bond synthesis. Stimulates efficient translation and peptide-bond synthesis on native or reconstituted 70S ribosomes in vitro. Probably functions indirectly by altering the affinity of the ribosome for aminoacyl-tRNA, thus increasing their reactivity as acceptors for peptidyl transferase.
  Evidence for the pathway: by sequence model
